Biotin biosynthesis in Methylobacillus flagellatus (strain ATCC 51484 / DSM 6875 / VKM B-1610 / KT)

Class: Cofactor biosynthesis

Member: 8-amino-7-oxononanoate synthase, gene bioF (Mfla_2163), UniProt Q1GZA7, EC 2.3.1.47
  6-carboxyhexanoyl-[ACP] + L-alanine + H(+) = (8S)-8-amino-7-oxononanoate + holo-[ACP] + CO2 [RHEA:42288]
  Cofactors: pyridoxal 5'-phosphate
  Evidence for the pathway: by sequence model

Sub-pathway: biotin from 7,8-diaminononanoate
Step 2 of 2: Biotin synthase, gene bioB (Mfla_2164), UniProt Q1GZA6, EC 2.8.1.6
  (4R,5S)-dethiobiotin + (sulfur carrier)-SH + 2 reduced [2Fe-2S]-[ferredoxin] + 2 S-adenosyl-L-methionine = (sulfur carrier)-H + biotin + 2 5'-deoxyadenosine + 2 L-methionine + 2 oxidized [2Fe-2S]-[ferredoxin] [RHEA:22060]
  Cofactors: [4Fe-4S] cluster, [2Fe-2S] cluster
  Function: Catalyzes the conversion of dethiobiotin (DTB) to biotin by the insertion of a sulfur atom into dethiobiotin via a radical-based mechanism.
  Evidence for the pathway: by sequence model
